Organism: Buchnera aphidicola subsp. Schizaphis graminum (strain Sg)

Sub-pathway: S-methyl-5-thio-alpha-D-ribose 1-phosphate from S-methyl-5'-thioadenosine (hydrolase route)
Step 1 of 2: 5'-methylthioadenosine/S-adenosylhomocysteine nucleosidase, gene mtnN (BUsg_204), UniProt O51931, EC 3.2.2.9
  S-adenosyl-L-homocysteine + H2O = S-(5-deoxy-D-ribos-5-yl)-L-homocysteine + adenine [RHEA:17805]
  S-methyl-5'-thioadenosine + H2O = 5-(methylsulfanyl)-D-ribose + adenine [RHEA:13617]
  5'-deoxyadenosine + H2O => 5-deoxy-D-ribose + adenine [RHEA:29859]
  Evidence for the pathway: by sequence model

Pathway: L-methionine biosynthesis via salvage pathway (amino-acid biosynthesis) in Buchnera aphidicola subsp. Schizaphis graminum (strain Sg).
